Candidate Homo sapiens genes, from OCR of the figure and alias matching: ICE1, CCR1

Caption: Cold response regulatory pathway based on identified genes for FroT in the current study: The major key transcription factor ICE1 becomes initiated via low temperature signals and ABA, repressed via JAZ proteins and control transcription of CBF genes. CBFs regulate the expression FroT response genes (COR/LEA genes). On the other site vernalization genes regulate flowering and specially VRN1 is involved in FroT response. FPA promotes flowering and represses FroT. PHYA which are regulated via light signals promotes flowering and also FroT. Ovals represents proteins and the bar on the bottom genomic DNA. The blue color indicated positive FroT regulators, red repressors and green flowering proteins. The gray box (CANNTG) in the bar on the bottom stays for CBF promotor interaction sequence. The arrows symbolize activation and T headed lines repression. The numbers in black boxes representing the count of identified genes in the current study. PHYA Phytrochrome A, VRN Vernalization, FLC Flowering Locus C, FT Flowering Locus T, FPA Flowering time control protein, ABA Abscisic acid, ICE inducer of CBF expression, CBF C-repeat binding factor, JA Jasmonate, JAZ Jasmonate zim domain, JAM Jasmonate associated MYC2-like, LEA Late embryogenesis-abundant and COR Cold-responsive.
Paper: Genome wide association study of frost tolerance in wheat. Behnaz Soleimani, et al. Sci Rep. 2022;12:5275. PMC8960795, F2
Pathway figure: Genome wide association study of frost tolerance in wheat
